Pathway: L-valine biosynthesis
Organism: Acetivibrio thermocellus (strain ATCC 27405 / DSM 1237 / JCM 9322 / NBRC 103400 / NCIMB 10682 / NRRL B-4536 / VPI 7372) (Clostridium thermocellum)

Class: Amino-acid biosynthesis

Sub-pathway: L-valine from pyruvate
Step 2 of 4: Ketol-acid reductoisomerase (NADP(+)), gene ilvC (Cthe_2518), UniProt A3DIE1, EC 1.1.1.86
  (2R)-2,3-dihydroxy-3-methylbutanoate + NADP(+) = (2S)-2-acetolactate + NADPH + H(+) [RHEA:22068]
  (2R,3R)-2,3-dihydroxy-3-methylpentanoate + NADP(+) = (S)-2-ethyl-2-hydroxy-3-oxobutanoate + NADPH + H(+) [RHEA:13493]
  Cofactors: Mg(2+)
  Evidence for the pathway: by sequence model
Step 3 of 4: Dihydroxy-acid dehydratase, gene ilvD (Cthe_2713), UniProt A3DIY3, EC 4.2.1.9
  (2R)-2,3-dihydroxy-3-methylbutanoate => 3-methyl-2-oxobutanoate + H2O [RHEA:24809]
  (2R,3R)-2,3-dihydroxy-3-methylpentanoate => (S)-3-methyl-2-oxopentanoate + H2O [RHEA:27694]
  Cofactors: [2Fe-2S] cluster, Mg(2+)
  Function: Functions in the biosynthesis of branched-chain amino acids. Catalyzes the dehydration of (2R,3R)-2,3-dihydroxy-3-methylpentanoate (2,3-dihydroxy-3-methylvalerate) into 2-oxo-3-methylpentanoate (2-oxo-3-methylvalerate) and of (2R)-2,3-dihydroxy-3-methylbutanoate (2,3-dihydroxyisovalerate) into 2-oxo-3-methylbutanoate (2-oxoisovalerate), the penultimate precursor to L-isoleucine and L-valine, respectively.
  Evidence for the pathway: by sequence model
